Organism: Bifidobacterium longum subsp. infantis ATCC 15697
Source: RegPrecise 3
Regulator type: Transcription factor
Size: 13 genes in 9 operons
Method: comparative genomics reconstruction; positions are relative to the first gene's start codon

Regulated operons:
Operon pflB-pflA
  Site: CAATGTGAGATAGCTCACCCCC at -81 (score 5.1)
  pflB (Blon_1715): Pyruvate formate-lyase (EC 2.3.1.54)
  pflA (Blon_1714): Pyruvate formate-lyase activating enzyme (EC 1.97.1.4)
Operon Blon_0037
  Site: CGATGTGAGAAAGCTCACGGTC at -290 (score 4.7)
  Blon_0037: Major facilitator superfamily, general substrate transporter
Operon nox
  Site: TAACGTGATCTTCCTCACATTT at -105 (score 4.8)
  nox (Blon_2322): Uncharacterized NAD(FAD)-dependent dehydrogenase
Operon aldB
  Site: TATAGTGGTATAGCTCACGTTG at -78 (score 4.9)
  aldB (Blon_2239): Alpha-acetolactate decarboxylase (EC 4.1.1.5)
Operon nrdH-nrdI-nrdE
  Site: AAATGTGAACAATGCCACATGT at -209 (score 5.1)
  nrdH (Blon_2480): Glutaredoxin-like protein NrdH, required for reduction of Ribonucleotide reductase class Ib
  nrdI (Blon_2479): Ribonucleotide reduction protein NrdI
  nrdE (Blon_2478): Ribonucleotide reductase of class Ib (aerobic), alpha subunit (EC 1.17.4.1)
Operon ilvC2
  Site: TGGCGTGAAATAGCTCACGTTG at -170 (score 4.7)
  ilvC2 (Blon_0136): Ketol-acid reductoisomerase (EC 1.1.1.86)
Operon ldh
  Site: TAACGTGATAAACATCACAGTT at -183 (score 5.5)
  ldh (Blon_0840): L-lactate dehydrogenase (EC 1.1.1.27)
Operon adh
  Site: TATTGTGACTCAGGTCACATAT at -149 (score 6.4)
  adh (Blon_2241): Alcohol dehydrogenase (EC 1.1.1.1); Acetaldehyde dehydrogenase (EC 1.2.1.10)
Operon ispD-pcp
  Site: AGATGTGATGCAGTTCACGGAC at -50 (score 4.8)
  ispD (Blon_0353): 2-C-methyl-D-erythritol 4-phosphate cytidylyltransferase (EC 2.7.7.60)
  pcp (Blon_0354): Pyrrolidone-carboxylate peptidase (EC 3.4.19.3)

Regulon: Crp regulon
Biological process: Tricarboxylic acid cycle; Energy metabolism
Regulator family: CRP
Regulator locus tag: Blon_2068
Regulog: Crp - Bifidobacteriaceae
